SynGO synapse annotation of Rpl36a
Organism: Mus musculus
Type: Gene Ontology causal activity model
Rationale: 18/5/2018 Pim rule: NAS_CPLX_1 rationale: Ribosomes are present in the axonal compartment (Fig.1, RL22 used as marker protein using the RiboTag mouse line; electron and fluorescence microscopy) and protein translation is shown to occur in this compartment (PMID:27321671). RL36A is a generally accepted constituent of the ribosome. No functions of RL36A are known independent from the ribosomal complex. Inference to term "ribosome (GO:0005840)" part_of "presynapse (GO:0098793)" is trivial. C_ref CC: SynGO ID #1681 ("presynaptic ribosome") P_inf CC: SynGO ID #3171 P_inf CC additional: - Distler et al.(2014), PMID:25211037, Table S1, prep:synapse - Biesemann et al.(2014), PMID:24413018, TableS1, prep:synapse Complex membership: RL36A protein is a fixed member of the 60S ribosomal subunit complex. - Shown in crystal structure (PMID:28138070, see Fig.1, name: el42) - GO annotations to "structural constituent of ribosome (GO:0003735)" (ISO and IEA). Experimental description: "In-depth protein profiling of the postsynaptic density from mouse hippocampus using data-independent acquisition proteomics."
Gene products: Rpl36a

Annotated activities:
1. activity of Rpl36a [author statement without traceable support: PMID 25211037]
   occurs in: ribosome (part of presynapse) [PMID 25211037]